Organism: Homo sapiens

Components:
1. RB1 (Retinoblastoma-associated protein, UniProt P06400)
2. CBX3 (Chromobox protein homolog 3, UniProt Q13185)
3. L3MBTL1 (Lethal(3)malignant brain tumor-like protein 1, UniProt Q9Y468)

Evidence: physical interaction evidence used in manual assertion (ECO:0000353); intact:EBI-1265271
References: PMID 17540172

Complex: L3MBTL1 complex
Complex Portal accession: CPX-469
Also called: CBX3: L3MBT:RB1 complex; CBX3:KIAA0681:RB1 complex; CBX3:L3MBTL:RB1 complex

L3MBTL1 complex functions as a transcriptional repressor, by compacting chromatin in a manner that is strictly dependent on histone methylation marks, specifically H4K20me1/2 and H1bK26me1/2. It also activates chromatin looping.

Properties: L3MBTL1 subunit contains three tandem MBT repeats (3xMBT) that are critical for transcriptional repression. The 3xMBT repeats interact with mono- and dimethylated lysines in the amino termini of histones H4 and H1b to promote methylation-dependent chromatin compaction.

Gene Ontology: negative regulation of transcription, DNA-templated (GO:0045892); nucleus (GO:0005634); transcription regulatory region sequence-specific DNA binding (GO:0000976); histone reader activity (GO:0140566); heterochromatin assembly (GO:0031507); chromatin lock complex (GO:0061793)